Xylan degradation in Piromyces sp

Class: Glycan degradation

Member: Endo-1,4-beta-xylanase A, gene XYNA, UniProt Q12667, EC 3.2.1.8
  Endohydrolysis of (1->4)-beta-D-xylosidic linkages in xylans.
